Reaction: (R)-linalool (MNXM1106989) + NADP(+) (MNXM5) = (R)-(+)-citronellal (MNXM5387) + NADPH (MNXM738702)
Not balanced or not checked.
Compounds:
- (R)-linalool (MNXM1106989; chebi:28), C10H18O, charge 0, SMILES C=C[C@](C)(O)CCC=C(C)C
- NADP(+) (MNXM5; chebi:58349), C21H25N7O17P3, charge -3, SMILES NC(=O)C1=CC=C[N+]([C@@H]2O[C@H](COP(=O)([O-])OP(=O)([O-])OC[C@H]3O[C@@H](N4C=NC5=C4N=CN=C5N)[C@H](OP(=O)([O-])[O-])[C@@H]3O)[C@@H](O)[C@H]2O)=C1
- (R)-(+)-citronellal (MNXM5387; chebi:299), C10H18O, charge 0, SMILES CC(C)=CCC[C@@H](C)CC=O
- NADPH (MNXM738702; chebi:57783), C21H26N7O17P3, charge -4, SMILES NC(=O)C1=CN([C@@H]2O[C@H](COP(=O)([O-])OP(=O)([O-])OC[C@H]3O[C@@H](N4C=NC5=C4N=CN=C5N)[C@H](OP(=O)([O-])[O-])[C@@H]3O)[C@@H](O)[C@H]2O)C=CC1

The same reaction in each source database:
- ModelSEED: NADP + H+ + (-)-Linalool = NADPH + (R)-(+)-Citronellal

Names: alcohol dehydrogenase [NAD(P)+]; ALCOHOL-DEHYDROGENASE-NADP+-RXN.c.metaexp.CPD-12885_CPD-8996_NADP_NADPH; alcohol dehydrogenase [NAD(P)]; alcohol:NAD(P)+ oxidoreductase; aldehyde reductase (NADPH/NADH); retinal reductase; alcohol dehydrogenase [NAD(P)(+)]
EC numbers: 1.1.1.71 (alcohol dehydrogenase [NAD(P)(+)])
Source identifiers: ModelSEED rxn35973
MetaNetX MNXR181308
